a 5'-end (N(7)-methyl 5'-triphosphoguanosine)-(N(6),2'-O-dimethyladenosine) in mRNA (cpd42148) in ModelSEED biochemistry

Formed in:
- S-Adenosyl-L-methionine + a 5'-end (N(7)-methyl 5'-triphosphoguanosine)-(2'-O-methyladenosine) in mRNA <=> S-Adenosyl-homocysteine + H+ + a 5'-end (N(7)-methyl 5'-triphosphoguanosine)-(N(6),2'-O-dimethyladenosine) in mRNA (rxn49503)
Consumed in:
- O2 + 2-Oxoglutarate + a 5'-end (N(7)-methyl 5'-triphosphoguanosine)-(N(6),2'-O-dimethyladenosine) in mRNA <=> CO2 + Succinate + Formaldehyde + a 5'-end (N(7)-methyl 5'-triphosphoguanosine)-(2'-O-methyladenosine) in mRNA (rxn54369)